Pathway figure: METTL3 Modulates Radiation‐Induced Cardiac Fibrosis via the Akt/mTOR Pathway
Paper: METTL3 Modulates Radiation‐Induced Cardiac Fibrosis via the Akt/mTOR Pathway. Shunsong Qiao, et al. FASEB J. 2025 Jun 05;39(11). PMC12139579, F7
Text mining of the figure suggests these Homo sapiens genes: METTL3, RAB35, SH3YL1, GPM6A, AKT1, AKT2, AKT3, TGFB1, MTOR

Caption: Effect of m6A RNA methylation‐regulated Akt/mTOR signaling pathway on radiation‐treated cardiac fibroblasts
